L-isoleucine biosynthesis in Rubrobacter xylanophilus (strain DSM 9941 / JCM 11954 / NBRC 16129 / PRD-1)

Class: Amino-acid biosynthesis

Sub-pathway: L-isoleucine from 2-oxobutanoate
Step 2 of 4: Ketol-acid reductoisomerase (NADP(+)), gene ilvC (Rxyl_3127), UniProt Q1ARE4, EC 1.1.1.86
  (2R)-2,3-dihydroxy-3-methylbutanoate + NADP(+) = (2S)-2-acetolactate + NADPH + H(+) [RHEA:22068]
  (2R,3R)-2,3-dihydroxy-3-methylpentanoate + NADP(+) = (S)-2-ethyl-2-hydroxy-3-oxobutanoate + NADPH + H(+) [RHEA:13493]
  Cofactors: Mg(2+)
  Evidence for the pathway: by sequence model
